# costal 2
KEGG ortholog K06227
Symbol: COS2

Pathways:
- Hedgehog signaling pathway - fly (map04341)

Genes in model organisms:
- Drosophila melanogaster (fruit fly): cos

Cross-references:
- GO: 0003777 0005119

References:
- Sisson JC et al. Costal2, a novel kinesin-related protein in the Hedgehog signaling pathway. Cell 90:235-45 (1997) PMID:9244298
